Relations of Homo sapiens DUOX1 in Recon X, through Pathway Commons
The pairs below are inferred automatically from reactions and complexes. Any citations are for those, not for the pair itself.

DUOX1 catalyses a step that follows the step catalysed by ITPA [PMID 10727395, 15677770, 15972824]; NADK [PMID 11594753, 15677770, 15972824]; PPA1 [PMID 10542310, 15533045, 15677770, 15972824].
DUOX1 catalyses a step that precedes the step catalysed by ABTB2 [PMID 1657986, 12054464, 15677770, 15972824]; CAT [PMID 1657986, 10666617, 12054464, 12872997, 15677770, 15972824]; DHFR [PMID 11569919, 15677770, 15972824, 16143537]; EPX [PMID 10464338, 15677770, 15972824]; GPX2 [PMID 8428933, 15677770, 15802613, 15972824, 17015272, 17015273]; GPX4 [PMID 15677770, 15802613, 15972824, 17015272, 17015273]; HMGCS1 [PMID 1643670, 8343533, 15677770, 15972824, 16087479, 16756494 and 1 more]; HMGCS2 [PMID 1643670, 8343533, 15677770, 15972824, 16087479, 16756494 and 1 more]; PNPO [PMID 6380540, 15182361, 15677770, 15972824]; PRDX6 [PMID 9164836, 9665099, 10600166, 10753880, 11013238, 15677770 and 1 more].
DUOX1 controls consumption of NADPH(4-) [PMID 15677770, 15972824]; dioxygen [PMID 11514595, 15677770, 15972824]; proton [PMID 15677770, 15972824].
DUOX1 controls production of hydrogen peroxide [PMID 11514595, 15677770, 15972824].